Kinase: CDC42BPA (CDC42 binding protein kinase alpha)
Organism: Homo sapiens
Source: PhosphoSitePlus kinase-substrate dataset
Notation: residue and position, then seven residues on each side, with modifiable residues in lower case

Substrates (2):
- MYL9 (myosin light chain 9): S20 KRPQRAtsNVFAMFD (in vivo and in vitro)
- CDC42BPA (CDC42 binding protein kinase alpha): T403 HLPFVGFtYTSSCVL in Pkinase_C (in vitro); S1003 RKKGCPGsTGFPPKR (in vitro); T240 QsSVAVGtPDYISPE in Pkinase (in vitro); S234 MEDGTVQsSVAVGtP in Pkinase (in vitro)
